BioModels BIOMD0000000157: Zatorsky2006_p53_Model4

Organism: Homo sapiens
Publication: PMID 16773083, doi:10.1140/epjb/e2002-00271-1
Annotated as: KEGG hsa04115, GO:0030330

The model reproduces time profile of p53 and Mdm2 as depicted in Fig 6B of the paper for Model 4. Results obtained using MathSBML.

Compartments: cell (size 1) GO:0005623, BTO:0000093

Species
- p53: symbol x; initial 0; UniProt P04637 TP53
- Mdm2: symbol y; initial 0.8; UniProt Q00987 MDM2
- precursor Mdm2: symbol y0; initial 0.1

Reactions
1. p53 production: (nothing) => p53
   rate = compartment * beta_x * psi
   GO:0006412
2. Mdm2 independent p53 degradation: p53 => (nothing)
   rate = compartment * alpha_x * x
   GO:0042176
3. Mdm2 dependent p53 degradation: p53 => (nothing)
   modifier: Mdm2 (raises the rate)
   rate = compartment * alpha_k * y * x / (x + k)
   GO:0042176
4. p53 dependent Mdm2 precursor production: (nothing) => precursor Mdm2
   modifier: p53 (raises the rate)
   rate = compartment * beta_y * x * psi
   GO:0006351
5. Mdm2 synthesis from precursor: precursor Mdm2 => Mdm2
   rate = compartment * alpha_0 * y0
   GO:0006412
6. Mdm2 degradation: Mdm2 => (nothing)
   rate = compartment * alpha_y * y
   GO:0044257

Parameters
beta_x = 0.9; psi = 1; alpha_x = 0; beta_y = 1.1; alpha_y = 0.8; alpha_0 = 0.8; k = 0.0001; alpha_k = 1.7